(3S)-3-hydroxypentanoyl-CoA (cpd37892) in ModelSEED biochemistry

formula C26H40N7O18P3S, charge -4; SMILES CC[C@H](O)CC(=O)SCCNC(=O)CCNC(=O)[C@H](O)C(C)(C)COP(=O)([O-])OP(=O)([O-])OC[C@H]1O[C@@H](n2cnc3c(N)ncnc32)[C@H](O)[C@@H]1OP(=O)([O-])[O-]; InChIKey YYGYPCRWZMLSGK-VDGSKMPFSA-J

Synonyms: (3S)-3-hydroxyvaleryl-CoA; (3S)-hydroxyvaleryl-CoA(4-); (S)-3-hydroxyvaleryl-CoA(4-); L-beta-hydroxyvaleryl-CoA

MetaCyc CPD-23635; ChEBI 138607

Formed in:
- H2O + Pent-2-enoyl-CoA <=> (3S)-3-hydroxypentanoyl-CoA (rxn60135)
Consumed in:
- H2O + (3S)-3-hydroxypentanoyl-CoA => CoA + H+ + (3S)-3-hydroxypentanoate (rxn53823)
- NAD + (3S)-3-hydroxypentanoyl-CoA <=> NADH + H+ + beta-ketovaleryl-CoA (rxn57184)